Ligand: ESI-09
Type: synthetic organic

Targets:
- Rap guanine nucleotide exchange factor 3 [RAPGEF3] (inhibitor, inhibition; pIC50 5.5; human; PMID 23066090)
- Rap guanine nucleotide exchange factor 4 [RAPGEF4] (inhibitor, inhibition; pIC50 4.4-5.2; human; PMID 23066090, 24256330)